Compound: Dinophysistoxin 1
KEGG compound C16870
Also called: DTX 1

## Properties
  Formula: C45H70O13
  Exact mass: 818.4816
  Mol weight: 819.0295

## Classification
  Natural toxins > Marine biotoxins > Diarrhetic shellfish poisoning; DSP > Okadaic acid and derivatives

## Cross-references
  CAS: 81720-10-7
  PubChem: 135626064
  ChEBI: 144400
  KNApSAcK: C00044717
  PDB-CCD: XT1[PDBj]
